Relations of Homo sapiens CCR9 in Comparative Toxicogenomics Database, through Pathway Commons
Pathway Commons computed the links between genes from records about chemicals. Many just mean that two genes share a chemical or a treatment in the cited papers.

CCR9 changes the state of ALG2 [PMID 12055238, 18997320]; ALOX5 [PMID 7577949, 12055238]; ALPP [PMID 12055238, 16815919]; ANXA5 [PMID 11578147, 12055238, 16076491]; AOC1 [PMID 12055238, 12072962]; BID [PMID 12055238, 19284563]; CALM1 [PMID 12055238, 15381065, 15628869]; CAPN1 [PMID 12055238, 31398423]; CASR [PMID 12055238]; CDK5R1 [PMID 12055238, 18242949]; CP [PMID 12055238, 17242517]; F8 [PMID 11513607, 12055238]; GABBR1 [PMID 12055238, 15627515]; GABBR2 [PMID 12055238, 15627515]; GAST [PMID 9277405, 12055238]; IL1B [PMID 12055238, 21320518]; IL2 [PMID 12055238, 21320518]; ITGB1BP2 [PMID 12055238, 23184943]; ITIH1 [PMID 12055238, 16768462]; ITIH2 [PMID 12055238, 16768462]; MARCO [PMID 12055238, 18836211]; MGP [PMID 12055238, 18369157]; MMP2 [PMID 12055238, 22314268]; MMP9 [PMID 12055238, 22314268]; OCLN [PMID 11054866, 12055238].
CCR9 changes the state of PCDH19 [PMID 12055238, 18469813]; PRL [PMID 6197504, 12055238]; PRLR [PMID 6197504, 12055238]; PTK2 [PMID 10640419, 11054866, 12055238, 29803841]; RYR1 [PMID 12055238, 15381065, 15628869]; S100A13 [PMID 12055238, 16766622]; S100A2 [PMID 12055238, 17239974]; S100A8 [PMID 12055238, 17050004]; S100A9 [PMID 12055238, 17050004]; SOD1 [PMID 12055238]; SUGT1 [PMID 12055238, 23184943]; TJP1 [PMID 11054866, 12055238]; TNFAIP6 [PMID 12055238, 16768462]; TNNC1 [PMID 12055238, 18212018]; UMOD [PMID 12055238, 35263610]; WNT5A [PMID 12055238, 24658506].
CCR9 controls production of Ca ++ [PMID 12055238].
CCR9 is affected by Zinc deficiency [PMID 22171008]; aflatoxin B1 [PMID 27153756]; amiodarone [PMID 19774075]; benzo[a]pyrene [PMID 22316170, 34015484]; ozone [PMID 23033980]; quercitrin [PMID 25193878].